chaxamycin C (cpd45757) in ModelSEED biochemistry

formula C35H44NO11, charge -1, mass 655.741; SMILES CC1=C2NC(=O)/C=C\C=C\[C@H](C)[C@H](O)[C@@H](C)[C@@H](O)[C@@H](C)[C@H](O)[C@H](C)[C@@H](O)[C@@H](CO)/C=C(\C)C(=O)c3c([O-])c(C)c(O)c(c3C1=O)C2=O; InChIKey DKNKXGMUDKSFMM-RRFXWELOSA-M

MetaCyc CPD-21892

Formed in:
- O2 + 2 H+ + 2 Reduced-ferredoxins + chaxamycin A <=> H2O + 2 Oxidized-ferredoxins + chaxamycin C (rxn57885)
- CoA + 25-acetylchaxamycin C => Acetyl-CoA + chaxamycin C (rxn58172)